Pathway figure: Target-derived NGF mediates axon growth and synapse assembly in sympathetic neurons via endocytic signaling mechanisms
Paper: Endocytic trafficking of neurotrophins in neural development. Maria Ascano, et al. Trends Cell Biol. ;22(5):266-273. PMC3348440, F1
Automatic matches of the figure's words to Homo sapiens gene names (unchecked): SRF, EGR3, NGF
Automatic matches of the figure's words to Mus musculus gene names (unchecked): Srf, Egr3, Ngf, Loca1

Caption: Target-derived NGF mediates axon growth and synapse assembly in sympathetic neurons via endocytic signaling mechanisms. (a) Retrograde NGF signaling, likely via axonal transport of TrkA-signaling endosomes, activates transcription factors and the expression of downstream target genes essential for long-term axon growth and target innervation. (b) Local NGF-TrkA signaling from an endocytic platform in axons promotes axon growth. NGF-TrkA complexes are endocytosed via a signaling pathway that includes Phospholipase C-γ, calcineurin and dynamin1. Internalization of TrkA in distal axons is required for short-term axon growth, in a manner independent of transcriptional responses. (c) NGF-TrkA signaling endosomes are retrogradely transported long-distance from axon terminals to the distal dendrites of sympathetic neurons. In dendrites, NGF-TrkA endosomal complexes signal via the MEK/MAPK pathway to regulate the clustering of acetylcholine receptors (nAChRs) and pre-existing postsynaptic density components including MAGUK, GKAP and Shank. Endosomal TrkA signaling modulates the assembly of postsynaptic components, in part, by restricting the anti-synaptic actions of p75 signaling in dendrites.
